odad3 (ZFIN:ZDB-GENE-061013-787)
Organism: Danio rerio
Type: Gene Ontology causal activity model

Annotated activities:
- odad3 acts causally upstream of or within Kupffer's vesicle development [mutant phenotype: PMID 24067530]
- odad3 acts causally upstream of or within establishment of mitotic spindle orientation [genetic interaction: PMID 24067530]
- odad3 acts causally upstream of or within determination of pancreatic left/right asymmetry [mutant phenotype: PMID 25192045]
- odad3 acts causally upstream of or within determination of left/right symmetry [mutant phenotype: PMID 24067530]
- odad3 acts causally upstream of or within cilium movement [mutant phenotype: PMID 24067530]
- odad3 has no recorded molecular function [no data found: GO_REF:0000015]
- odad3 acts causally upstream of or within determination of liver left/right asymmetry [mutant phenotype: PMID 25192045]
- odad3 acts causally upstream of or within cerebrospinal fluid circulation [mutant phenotype: PMID 27284198]
- odad3 acts causally upstream of or within determination of heart left/right asymmetry [mutant phenotype: PMID 25192045]
- odad3 acts causally upstream of or within outer dynein arm assembly [mutant phenotype: PMID 25192045]
- odad3 acts causally upstream of or within inner dynein arm assembly [mutant phenotype: PMID 24067530]
Other statements:
- odad3 (located in ciliary basal body) [direct assay: PMID 24067530]
- odad3 (located in motile cilium) [direct assay: PMID 24067530]